Organism: Saccharomyces cerevisiae S288C
EC: 3.1.3.2
Location: Cytoplasmic
General function: Involved in acid phosphatase activity
Specific function: A phosphate monoester + H(2)O = an alcohol + phosphate

Reactions
Thiamine monophosphate + water => Thiamine + phosphate

Pathways
Riboflavin metabolism (PW002443); Vitamin B1/Thiamine metabolism (PW002486); Riboflavin metabolism (ec00740)

Metabolites
Thiamine monophosphate; Thiamine; Thiamine pyrophosphate; Thiamine(1+) monophosphate; hydron; water; phosphate

Gene Ontology
Function: phosphatase activity; acid phosphatase activity; catalytic activity; hydrolase activity; hydrolase activity, acting on ester bonds; phosphoric ester hydrolase activity

References
PMID 6093051, PMID 7900426, PMID 7813418, PMID 14562106

Protein: Constitutive acid phosphatase (PHO3, YBR092C, UniProt P24031)